Rifaximin
organism not stated, Comparative Toxicogenomics Database, MeSH D000078262

Interactions in context:
- Rifaximin binds to and results in increased activity of NR1I2 protein (PMID 21599020)
